Organism: Mus musculus
Source: PhosphoSitePlus regulatory sites

Modified sites with a known effect (1):
- S184 phosphorylation: KELARQIsFKAEVNS | process: translation, induced | note: TNF-alpha synthesis | PMID 24020373

Protein: Ube2j1 (ubiquitin-conjugating enzyme E2J 1)
Protein type: EC 6.3.2.19; Membrane protein, integral; UBIQUITIN LIGASE; Ubiquitin conjugating system; Ubiquitin ligase
UniProt: Q9JJZ4
